tris(1,3-dichloro-2-propyl)phosphate
Oryzias latipes, Comparative Toxicogenomics Database, MeSH C016805

Tris(1,3-dichloro-2-propyl)phosphate results in increased expression of mRNA:
- OL-VIT1, THRA (PMID 31066087)

Effects on cell and tissue processes:
- tris(1,3-dichloro-2-propyl)phosphate affects swim bladder inflation, in Air Sacs (PMID 31066087)
